Relations of Homo sapiens RPUSD1 in Comparative Toxicogenomics Database, through Pathway Commons

RPUSD1 is affected by 17beta-estradiol [PMID 23019147]; N(alpha)-methyl-L-tryptophan [PMID 31054353]; aflatoxin B1 [PMID 28458013]; benzo[a]pyrene [PMID 27901495]; cadmium atom [PMID 24376830]; disodium selenite [PMID 18175754]; doxorubicin [PMID 29803840]; selenomethionine [PMID 17222674]; temozolomide [PMID 31758290]; valproic acid [PMID 29154799].